Arginine vasopressin receptor V3 (UniProt Q95L48, BMDBP01635)

Organism: Bos taurus
Type: enzyme
General function: Involved in vasopressin receptor activity
Specific function: Receptor for arginine vasopressin. The activity of this receptor is mediated by G proteins which activate a phosphatidyl-inositol-calcium second messenger system.

Associated metabolites
L-Arginine; Vasopressin